Cadmium
Penaeus japonicus, Comparative Toxicogenomics Database, MeSH D002104

Cadmium results in increased expression of mRNA:
- ABCC5, GPX3, MT1, NADH1, SOD1 (PMID 32062217)
